Ezr (MGI:MGI:98931)
Organism: Mus musculus
Type: Gene Ontology causal activity model

Annotated activities:
- Ezr acts causally upstream of or within establishment or maintenance of apical/basal cell polarity (occurs in gut endothelial cell; occurs in midgut) [PMID 15177033]
- Ezr acts causally upstream of or within receptor internalization [PMID 16365167]
- Ezr has protein binding; input Ptprs [PMID 24385580]
- Ezr has protein binding; input Abcc2 [PMID 12068294]
Other statements:
- Ezr (located in apical part of cell (part of glomerular tuft)) [PMID 9890997]
- Ezr (located in apical part of cell (part of renal proximal tubule)) [PMID 9890997]
- Ezr (located in apical part of cell (part of trachea epithelium)) [PMID 14996907]
- Ezr (located in apical plasma membrane (part of tracheal epithelial cell)) [PMID 14625387]
- Ezr (located in brush border (part of brush border cell of the proximal tubule)) [PMID 24284068]
- Ezr (located in ciliary basal body (part of trachea epithelium)) [PMID 14996907]
- Ezr (located in intracellular anatomical structure (part of lens; part of epithelial cell)) [PMID 17122142]
- Ezr (located in microvillus (part of early embryonic cell (metazoa); part of embryo)) [PMID 17138661]
- Ezr (located in microvillus (part of intestinal epithelial cell; part of intestine epithelium)) [PMID 20551175]
- Ezr (located in microvillus) [PMID 23284756]
- Ezr (located in plasma membrane (part of epithelial cell of lung)) [PMID 21377456]
- Ezr (located in plasma membrane) [PMID 24385580]
- Ezr (located in uropod (part of T cell)) [PMID 11728336]